# alpha-1,2-mannosyltransferase
KEGG ortholog K03844
Symbol: ALG11
EC: 2.4.1.131

[Reactions catalysed]
G00005 + GDP-D-mannose <=> G10526 + GDP (R06127)
G10526 + GDP-D-mannose <=> G00006 + GDP (R06128)

[Pathways]
N-Glycan biosynthesis (map00510)
Various types of N-glycan biosynthesis (map00513)
Metabolic pathways (map01100)

[Modules]
N-glycan precursor biosynthesis (M00055)

[Diseases]
Congenital disorders of glycosylation type I (H00118)

[Functional classification]
KEGG Orthology (KO) > Brite Hierarchies > Protein families: metabolism > Glycosyltransferases
Enzymes > 2. Transferases > 2.4  Glycosyltransferases > 2.4.1  Hexosyltransferases > 2.4.1.131  GDP-Man:Man3GlcNAc2-PP-dolichol alpha-1,2-mannosyltransferase
Glycosyltransferases > N-Glycan biosynthesis > Dol-linked oligosaccharide
Glycosyltransferase reactions [br08203.html] > Mannosyltransferase reactions

[Genes in model organisms]
Homo sapiens (human): ALG11
Mus musculus (house mouse): Alg11
Drosophila melanogaster (fruit fly): Alg11
Caenorhabditis elegans (nematode): algn-11
Saccharomyces cerevisiae (budding yeast): ALG11
Arabidopsis thaliana (thale cress): LEW3
Rattus norvegicus (rat): Alg11
Danio rerio (zebrafish): alg11
Schizosaccharomyces pombe (fission yeast): alg11
Oryza sativa japonica (Japanese rice): 4352649

[Cross-references]
GO: 0004377
CAZy: GT4

[References]
Cipollo JF et al. The yeast ALG11 gene specifies addition of the terminal alpha 1,2-Man to the Man5GlcNAc2-PP-dolichol N-glycosylation intermediate formed on the cytosolic side of the endoplasmic reticulum. J Biol Chem 276:21828-40 (2001) doi:10.1074/jbc.M010896200
